Organism: Staphylococcus aureus (strain Mu50 / ATCC 700699)

Sub-pathway: D-glyceraldehyde 3-phosphate and glycerone phosphate from D-glucose
Step 2 of 4: Glucose-6-phosphate isomerase, gene pgi (SAV0962), UniProt P64194, EC 5.3.1.9
  alpha-D-glucose 6-phosphate = beta-D-fructose 6-phosphate [RHEA:11816]
  Location: Cytoplasm
  Evidence for the pathway: by sequence model
Step 3 of 4: ATP-dependent 6-phosphofructokinase, gene pfkA (SAV1698), UniProt P65694, EC 2.7.1.11
  beta-D-fructose 6-phosphate + ATP = beta-D-fructose 1,6-bisphosphate + ADP + H(+) [RHEA:16109]
  Cofactors: Mg(2+)
  Regulation: Allosterically activated by ADP and other diphosphonucleosides, and allosterically inhibited by phosphoenolpyruvate.
  Location: Cytoplasm
  Function: Catalyzes the phosphorylation of D-fructose 6-phosphate to fructose 1,6-bisphosphate by ATP, the first committing step of glycolysis.
  Evidence for the pathway: by sequence model
Step 4 of 4: Fructose-bisphosphate aldolase, gene fba (SAV2125), UniProt P67477, EC 4.1.2.13
  beta-D-fructose 1,6-bisphosphate = D-glyceraldehyde 3-phosphate + dihydroxyacetone phosphate [RHEA:14729]
  Cofactors: Zn(2+)
Step 4 of 4: Fructose-bisphosphate aldolase class 1, gene fda (SAV2606), UniProt P67472, EC 4.1.2.13
  beta-D-fructose 1,6-bisphosphate = D-glyceraldehyde 3-phosphate + dihydroxyacetone phosphate [RHEA:14729]

Sub-pathway: D-glyceraldehyde 3-phosphate from glycerone phosphate
Step 1 of 1: Triosephosphate isomerase, gene tpiA (SAV0774), UniProt P68822, EC 5.3.1.1
  D-glyceraldehyde 3-phosphate = dihydroxyacetone phosphate [RHEA:18585]
  Location: Cytoplasm
  Evidence for the pathway: by sequence model

Sub-pathway: pyruvate from D-glyceraldehyde 3-phosphate
Step 1 of 5: Glyceraldehyde-3-phosphate dehydrogenase 1, gene gapA1 (SAV0772), UniProt P0A036, EC 1.2.1.12
  D-glyceraldehyde 3-phosphate + phosphate + NAD(+) = (2R)-3-phospho-glyceroyl phosphate + NADH + H(+) [RHEA:10300]
  Location: Cytoplasm
  Function: Catalyzes the oxidative phosphorylation of glyceraldehyde 3-phosphate (G3P) to 1,3-bisphosphoglycerate (BPG) using the cofactor NAD. The first reaction step involves the formation of a hemiacetal intermediate between G3P and a cysteine residue, and this hemiacetal intermediate is then oxidized to a thioester, with concomitant reduction of NAD to NADH. The reduced NADH is then exchanged with the second NAD, and the thioester is attacked by a nucleophilic inorganic phosphate to produce BPG.
  Evidence for the pathway: curator inference
Step 1 of 5: Glyceraldehyde-3-phosphate dehydrogenase 2, gene gapA2 (SAV1687), UniProt P64180, EC 1.2.1.12
  D-glyceraldehyde 3-phosphate + phosphate + NAD(+) = (2R)-3-phospho-glyceroyl phosphate + NADH + H(+) [RHEA:10300]
  Location: Cytoplasm
  Evidence for the pathway: curator inference
Step 2 of 5: Phosphoglycerate kinase, gene pgk (SAV0773), UniProt P68819, EC 2.7.2.3
  (2R)-3-phosphoglycerate + ATP = (2R)-3-phospho-glyceroyl phosphate + ADP [RHEA:14801]
  Location: Cytoplasm
Step 3 of 5: 2,3-bisphosphoglycerate-dependent phosphoglycerate mutase, gene gpmA (SAV2416), UniProt P65708, EC 5.4.2.11
  (2R)-2-phosphoglycerate = (2R)-3-phosphoglycerate [RHEA:15901]
  Function: Catalyzes the interconversion of 2-phosphoglycerate and 3-phosphoglycerate.
  Evidence for the pathway: by sequence model
Step 3 of 5: 2,3-bisphosphoglycerate-independent phosphoglycerate mutase, gene gpmI (SAV0775), UniProt P64269, EC 5.4.2.12
  (2R)-2-phosphoglycerate = (2R)-3-phosphoglycerate [RHEA:15901]
  Cofactors: Mn(2+)
  Evidence for the pathway: by sequence model
Step 4 of 5: Enolase, gene eno (SAV0776), UniProt P64078, EC 4.2.1.11
  (2R)-2-phosphoglycerate = phosphoenolpyruvate + H2O [RHEA:10164]
  Cofactors: Mg(2+)
  Location: Cytoplasm. Secreted. Cell surface
  Evidence for the pathway: by sequence model
Step 5 of 5: Pyruvate kinase, gene pyk (SAV1697), UniProt Q99TG5, EC 2.7.1.40
  pyruvate + ATP = phosphoenolpyruvate + ADP + H(+) [RHEA:18157]
  Cofactors: Mg(2+), K(+)

Pathway: glycolysis (carbohydrate degradation) in Staphylococcus aureus (strain Mu50 / ATCC 700699).
